Target: KCNT2
Organism: Homo sapiens
Identifier: Q6UVM3
Protein name: Potassium channel subfamily T member 2

Regulation collected from pathway and interaction resources:
1. AR (Androgen receptor) regulates transcription of KCNT2 [HTRIdb; PMID 20610535]

Intercellular roles and location: intracellular, ion channel, peripheral, plasma membrane, receptor, transmembrane, transporter